Ern1 (endoplasmic reticulum to nucleus signalling 1)
Mus musculus, PhosphoSitePlus regulatory sites

Protein type: Apoptosis; Chaperone; EC 2.7.11.1; Endoplasmic reticulum; KINASE; Kinase, protein; Membrane protein, integral; Protein kinase, Other; Protein kinase, Ser/Thr (non-receptor); Ribonuclease
UniProt: Q9EQY0

Modified sites with a known effect (2):
- S724 phosphorylation: KLAVGRHsFSRRSGV | domain Pkinase | function: phosphorylation; enzymatic activity, induced | process: RNA splicing, induced; RNA splicing, altered; apoptosis, induced; transcription, induced; transcription, altered | PMID 21911379; 26306048; 33610548; 35500653; 35863429; 36271834
- S729 phosphorylation: RHSFSRRsGVPGTEG | domain Pkinase | process: RNA splicing, induced | note: expression of spliced XBP1;  RE1-dependent decay (RIDD) of other mRNAs | PMID 29511123
